FzM1.8
Type: synthetic organic

Targets:
1. FZD4 [FZD4] (allosteric modulator, negative; pIC50 5.5-7.8; human; PMID 25751279)
2. FZD4 [FZD4] (allosteric modulator, positive; pEC50 6.4; human; PMID 29293331)